Lipid Metabolism:Primary bile acid biosynthesis in an organism that the file does not name
Subsystem of OptFlux repository model iCY1106, a genome-scale metabolic model of an organism that the file does not name. It holds 4 reactions and 3 genes.

- propionyl-coa + Choloyl-CoA <=> CoA + 3alpha,7alpha,12alpha-Trihydroxy-5beta-24-oxocholestanoyl-CoA in the cytoplasm. propanoyl-CoA C-acyltransferase (EC 2.3.1.176), encoded by MA-210-92.
- H+ + CoA + Chenodeoxycholate <=> H2O + 6-carboxyhexanoyl-CoA in the cytoplasm. acyl-CoA thioesterase 8 (EC 3.1.2.27), encoded by (MA-049-4) or (MA-139-47).
- propionyl-coa + 6-carboxyhexanoyl-CoA <=> CoA + 3alpha,7alpha-Dihydroxy-5beta-24-oxocholestanoyl-CoA in the cytoplasm. propanoyl-CoA C-acyltransferase (EC 2.3.1.176), encoded by MA-210-92.
- H2O + Choloyl-CoA <=> CoA + 3alpha,7alpha,12alpha-Trihydroxy-5beta-cholanate in the cytoplasm. acyl-CoA thioesterase 8 (EC 3.1.2.27), encoded by (MA-049-4) or (MA-139-47).